MNXR191187: alpha-D-ribose 1,5-bisphosphate aldose-ketose-isomerase

Reaction: D-ribulose 1,5-bisphosphate (MNXM1106709) = alpha-D-ribose 1,5-bisphosphate (MNXM740983)
Mass and charge balanced.
EC numbers: 5.3.1.29 (ribose-1,5-bisphosphate isomerase)

The same reaction in each source database:
- KEGG R10555 (alpha-D-ribose 1,5-bisphosphate aldose-ketose-isomerase): D-Ribose 1,5-bisphosphate <=> D-Ribulose 1,5-bisphosphate
- MetaCyc RXN-8801: alpha-D-ribose 1,5-bisphosphate => D-ribulose-1,5-bisphosphate
- Rhea 32243: alpha-D-ribose 1,5-bisphosphate = D-ribulose 1,5-bisphosphate
- ModelSEED rxn10594 (ribose 1,5-bisphosphate isomerase; RXN-8801.c; alpha-D-ribose 1,5-bisphosphate aldose-ketose-isomerase): Ribose 1,5-bisphosphate = D-Ribulose 1,5-bisphosphate
